6-(3-cyclopentyl-2-(4-(trifluoromethyl)-1H-imidazol-1-yl)propanamido)nicotinic acid
Homo sapiens, Comparative Toxicogenomics Database, MeSH C571532

6-(3-cyclopentyl-2-(4-(trifluoromethyl)-1H-imidazol-1-yl)propanamido)nicotinic acid results in decreased expression of protein:
- BCL2L1, BID, CCNB1, CCND1, MCL1 (PMID 25316768)

6-(3-cyclopentyl-2-(4-(trifluoromethyl)-1H-imidazol-1-yl)propanamido)nicotinic acid results in decreased phosphorylation of protein:
- AKT1, CDC25C, PDPK1 (PMID 25316768)

6-(3-cyclopentyl-2-(4-(trifluoromethyl)-1H-imidazol-1-yl)propanamido)nicotinic acid results in increased cleavage of protein:
- CASP3, CASP7, PARP1 (PMID 25316768)

6-(3-cyclopentyl-2-(4-(trifluoromethyl)-1H-imidazol-1-yl)propanamido)nicotinic acid results in increased expression of protein:
- H2AX (PMID 25316768)

Effects on cell and tissue processes:
- 6-(3-cyclopentyl-2-(4-(trifluoromethyl)-1H-imidazol-1-yl)propanamido)nicotinic acid affects activation of cysteine-type endopeptidase activity involved in apoptotic process, in Dermis, Microvessels, Endothelial Cells, Cell Line (PMID 25316768)
- 6-(3-cyclopentyl-2-(4-(trifluoromethyl)-1H-imidazol-1-yl)propanamido)nicotinic acid results in increased activation of cysteine-type endopeptidase activity involved in apoptotic process, in HCT116 Cells (PMID 25316768)
- 6-(3-cyclopentyl-2-(4-(trifluoromethyl)-1H-imidazol-1-yl)propanamido)nicotinic acid results in increased apoptotic process, in HCT116 Cells (PMID 25316768)
- 6-(3-cyclopentyl-2-(4-(trifluoromethyl)-1H-imidazol-1-yl)propanamido)nicotinic acid results in increased apoptotic process, in Ovary, Cell Line, Tumor (PMID 25316768)
- 6-(3-cyclopentyl-2-(4-(trifluoromethyl)-1H-imidazol-1-yl)propanamido)nicotinic acid results in decreased cell population proliferation, in HCT116 Cells (PMID 25316768)
- 6-(3-cyclopentyl-2-(4-(trifluoromethyl)-1H-imidazol-1-yl)propanamido)nicotinic acid results in decreased cell population proliferation, in MCF-7 Cells (PMID 25316768)
- 6-(3-cyclopentyl-2-(4-(trifluoromethyl)-1H-imidazol-1-yl)propanamido)nicotinic acid results in decreased cell population proliferation, in Skin, Cell Line, Tumor (PMID 25316768)
- 6-(3-cyclopentyl-2-(4-(trifluoromethyl)-1H-imidazol-1-yl)propanamido)nicotinic acid results in decreased cell population proliferation, in HeLa Cells (PMID 25316768)
- 6-(3-cyclopentyl-2-(4-(trifluoromethyl)-1H-imidazol-1-yl)propanamido)nicotinic acid results in decreased cell population proliferation, in Ovary, Cell Line, Tumor (PMID 25316768)
- 6-(3-cyclopentyl-2-(4-(trifluoromethyl)-1H-imidazol-1-yl)propanamido)nicotinic acid results in decreased cell population proliferation, in Pancreas, Cell Line, Tumor (PMID 25316768)
- 6-(3-cyclopentyl-2-(4-(trifluoromethyl)-1H-imidazol-1-yl)propanamido)nicotinic acid affects chromosome localization, in HCT116 Cells (PMID 25316768)
- 6-(3-cyclopentyl-2-(4-(trifluoromethyl)-1H-imidazol-1-yl)propanamido)nicotinic acid affects chromosome localization, in Ovary, Cell Line, Tumor (PMID 25316768)
- 6-(3-cyclopentyl-2-(4-(trifluoromethyl)-1H-imidazol-1-yl)propanamido)nicotinic acid affects mitotic spindle assembly, in Ovary, Cell Line, Tumor (PMID 25316768)
- 6-(3-cyclopentyl-2-(4-(trifluoromethyl)-1H-imidazol-1-yl)propanamido)nicotinic acid results in decreased mitotic spindle assembly, in HCT116 Cells (PMID 25316768)
- 6-(3-cyclopentyl-2-(4-(trifluoromethyl)-1H-imidazol-1-yl)propanamido)nicotinic acid results in increased negative regulation of mitotic cell cycle, in HCT116 Cells (PMID 25316768)
- 6-(3-cyclopentyl-2-(4-(trifluoromethyl)-1H-imidazol-1-yl)propanamido)nicotinic acid results in increased negative regulation of mitotic cell cycle, in Ovary, Cell Line, Tumor (PMID 25316768)
- 6-(3-cyclopentyl-2-(4-(trifluoromethyl)-1H-imidazol-1-yl)propanamido)nicotinic acid affects regulation of microtubule polymerization, in HCT116 Cells (PMID 25316768)
